Reaction: henicosanoic acid (MNXM1106854) + CoA (MNXM727276) = Heneicosanoyl Coenzyme A (MNXM744581) + H2O (WATER)
Mass and charge balanced.
Compounds:
- henicosanoic acid (MNXM1106854; chebi:39248), C21H42O2, charge 0, SMILES CCCCCCCCCCCCCCCCCCCCC(=O)O
- CoA (MNXM727276; chebi:57287), C21H32N7O16P3S, charge -4, SMILES CC(C)(COP(=O)([O-])OP(=O)([O-])OC[C@H]1O[C@@H](N2C=NC3=C2N=CN=C3N)[C@H](O)[C@@H]1OP(=O)([O-])[O-])[C@@H](O)C(=O)NCCC(=O)NCCS
- Heneicosanoyl Coenzyme A (MNXM744581; biggM:M02052), C42H72N7O17P3S, charge -4, SMILES CCCCCCCCCCCCCCCCCCCCC(=O)SCCNC(=O)CCNC(=O)C(O)C(C)(C)COP(=O)([O-])OP(=O)([O-])OCC1OC(N2C=NC3=C2N=CN=C3N)C(O)C1OP(=O)([O-])[O-]
- H2O (WATER; mnx:WATER), H2O, charge 0, SMILES [H]O[H]

The same reaction in each source database:
- BiGG: Coenzyme A + H+ + Heneicosanoic Acid = H2O H2O + Heneicosanoyl Coenzyme A
- VMH: Water + Heneicosanoyl Coenzyme A => h + Coenzyme A + Heneicosanoic acid

Names: Palmitoyl Coenzyme A Hydrolase

Source identifiers: BiGG HMR_0310, VMH HMR_0310
MetaNetX MNXR158307
